Source: MetaCyc pathway diagram

Processes:
1. UQH2 + 4 H+ [extracellular region] + NAD+ => NADH + 5 H+ + UQ
   catalysed by: NDH-1L (NdhC, proton-translocating NADH-quinone oxidoreductase, subunit NdhD1, proton-translocating NADH-quinone oxidoreductase, subunit NdhF1, NdhH, NdhI, NdhJ, NdhB, NdhK, NdhM, NdhE, NdhA, NdhN, NdhL, NdhG); NDH-1M (NdhN, NdhL, NdhG, NdhC, NdhH, NdhI, NdhJ, NdhB, NdhK, NdhM, NdhE, NdhA); NADH-ubiquinone oxidoreductase (NADH-ubiquinone oxidoreductase subunit, NADH-ubiquinone oxidoreductase subunit, NADH-ubiquinone oxidoreductase subunit, NADH-ubiquinone oxidoreductase subunit, NADH-ubiquinone oxidoreductase 49kDa subunit, NADH-ubiquinone oxidoreductase 20 kDa subunit, NADH-ubiquinone oxidoreductase chain 1, NADH-ubiquinone oxidoreductase B 14 kDa subunit, NADH-ubiquinone oxidoreductase B 13 subunit, NADH-ubiquinone oxidoreductase 24 kDa subunit, NADH-ubiquinone oxidoreductase 20.9 kDa subunit, NADH-ubiquinone oxidoreductase subunit, NADH-ubiquinone oxidoreductase subunit, NADH-ubiquinone oxidoreductase subunit, NADH-ubiquinone oxidoreductase subunit, NADH-ubiquinone oxidoreductase subunit, NADH-ubiquinone oxidoreductase B 16.6 kDa subunit, NADH-ubiquinone oxidoreductase subunit, NADH-ubiquinone oxidoreductase 27kDa subunit, NADH-ubiquinone oxidoreductase PDSW subunit, NADH-ubiquinone oxidoreductase 15 kDa subunit, NADH-ubiquinone oxidoreductase 51 kDa subunit, NADH-ubiquinone oxidoreductase 18/21 kDa subunit, NADH-ubiquinone oxidoreductase 75 kDa subunit, NADH-ubiquinone oxidoreductase chain 5, NADH-ubiquinone oxidoreductase MWFE subunit, NADH-ubiquinone oxidoreductase 39 kDa subunit, NADH-ubiquinone oxidoreductase B 18 kDa subunit, NADH-ubiquinone oxidoreductase 23 kDa subunit, NADH-ubiquinone oxidoreductase B 17.2 kDa subunit) (needs or is activated by amobarbital [mitochondrial membrane part], rotenone [mitochondrial membrane part]); NDH-1S (proton-translocating NADH-quinone oxidoreductase, subunit NdhD3, proton-translocating NADH-quinone oxidoreductase, subunit NdhF3, CupA, CupS); NDH-1 (NuoJ, NuoB, NuoC, NuoI, NuoN, NuoK, NuoE, NuoG, NuoH, NuoA, NuoF, NuoM, NuoL) (needs or is activated by a [2Fe-2S] iron-sulfur cluster [plasma membrane], Ca2+ [plasma membrane], FMN [plasma membrane], a [4Fe-4S] iron-sulfur cluster [plasma membrane], Mg2+ [plasma membrane], K+ [plasma membrane]) (inhibited by capsaicin [plasma membrane], myxothiazol [plasma membrane], 3-undecyl-2-hydroxyl-1,4-naphthoquinone [plasma membrane], NAD+ [plasma membrane], Zn2+ [plasma membrane], La3+ [plasma membrane], piericidin A [plasma membrane], o-phenanthroline [plasma membrane])
2. NADP+ + H2O => phosphate + NAD+
   catalysed by: NADP phosphatase; PhoA; Hel (needs or is activated by Cu2+) (inhibited by molybdate, EDTA, vanadate)
3. NAD+ + NADPH => NADP+ + NADH
   catalysed by: NAD(P) transhydrogenase (inhibited by thyroxine, 2'-AMP, p-chloromercuribenzoate); NAD(P) transhydrogenase; NAD(P) transhydrogenase (inhibited by phenylarsine oxide); SthA (needs or is activated by FAD) (inhibited by Zn2+)
4. ATP + NADH => NADPH + H+ + ADP
   catalysed by: NADH kinase / NAD kinase; YEL041W (needs or is activated by Mn2+, Mg2+, Ca2+, Co2+) (inhibited by Zn2+, Na+, Cu2+, Fe2+, Li+, mercuric chloride); NADH kinase (inhibited by p-chloromercuribenzoate); YPL188W; YJR049C (needs or is activated by Mg2+, Zn2+, Mn2+) (inhibited by mercuric chloride, NADPH, p-chloromercuribenzoate)
5. H2O + NADPH => NADH + phosphate
   catalysed by: NADPH phosphatase
6. ATP + NAD+ => NADP+ + ADP + H+
   catalysed by: NADH kinase / NAD kinase; YJR049C (needs or is activated by Mn2+, Mg2+, Zn2+) (inhibited by p-chloromercuribenzoate, NADPH, mercuric chloride); NAD kinase; NAD kinase (inhibited by EDTA, trifluoperazine); YEL041W (needs or is activated by Ca2+, Mg2+, Mn2+, Co2+) (inhibited by Na+, Cu2+, Zn2+, mercuric chloride, Fe2+, Li+); NadK (needs or is activated by Mg2+) (inhibited by NADPH, NADH); YPL188W

Pathway name: NAD(P)/NADPH interconversion

Identifier: PWY-5083
